# XDH deficiency
KEGG variant 7498v1, Homo sapiens
Type: Loss of function
Gene: XDH  xanthine dehydrogenase

## Variations
- mutations; OmimVar: 607633

## Networks
- Molybdenum cofactor biosynthesis (nt06025)

## Diseases
- Xanthinuria (H00192)

## References
- Ichida K et al. Identification of two mutations in human xanthine dehydrogenase gene responsible for classical type I xanthinuria. J Clin Invest 99:2391-7 (1997) PMID:9153281
